Swap70 (SWA-70 protein)
Mus musculus, PhosphoSitePlus regulatory sites

Protein type: GEF; GEF, Rac/Rho
UniProt: Q6A028

Modified sites with a known effect (1):
- Y517 phosphorylation: RKQALEQyEGVKKKL | function: molecular association, regulation | process: cell motility, altered | note: critical for cell polarization; reduces SWAP-70 binding to F-actin | PMID 21123826
